kaempferol-3-O-glucoside
Rattus norvegicus, Comparative Toxicogenomics Database, MeSH C511963

Kaempferol-3-O-glucoside affects the expression of protein:
- Icam1, Il1b, Mmp9, Mpo, Tnf (PMID 23437066)

Kaempferol-3-O-glucoside results in decreased expression of protein:
- Nos2 (PMID 23437066)

Kaempferol-3-O-glucoside affects the phosphorylation of protein:
- Stat3 (PMID 23437066)

Interactions in context:
- kaempferol-3-O-glucoside affects the phosphorylation of and affects the localization of RELA protein (PMID 23437066)
